Pathway: tricarboxylic acid cycle
Organism: Clavibacter michiganensis subsp. michiganensis (strain NCPPB 382)

Class: Carbohydrate metabolism

Sub-pathway: oxaloacetate from (S)-malate (quinone route)
Step 1 of 1: Probable malate:quinone oxidoreductase, gene mqo (CMM_0904), UniProt A5CPE3, EC 1.1.5.4
  (S)-malate + a quinone = a quinol + oxaloacetate [RHEA:46012]
  Cofactors: FAD
  Evidence for the pathway: by sequence model

Sub-pathway: succinate from succinyl-CoA (ligase route)
Step 1 of 1: Succinate--CoA ligase [ADP-forming] subunit beta, gene sucC (CMM_2548), UniProt A5CU44, EC 6.2.1.5
  succinyl-CoA + ADP + phosphate => succinate + ATP + CoA [RHEA:17661]
  succinyl-CoA + GDP + phosphate => GTP + succinate + CoA [RHEA:22120]
  Cofactors: Mg(2+)
  Evidence for the pathway: by sequence model
